EC 1.13.11.71: carotenoid-9',10'-cleaving dioxygenase (BRENDA) (part 2 of 2)
Reaction: all-trans-beta-carotene + O2 = all-trans-10'-apo-beta-carotenal + beta-ionone

Subunits:
- x * 50000, SDS-PAGE; Saccharomyces cerevisiae [Wei 2015]

pH optimum:
- 7.4 (assay at); Homo sapiens, Mus musculus [Li 2014]
- 8; Homo sapiens, Saccharomyces cerevisiae [Kim 2011, Wei 2015]
- 8 (assay at); Gallus gallus, Homo sapiens [Dela Sena 2016]

pH range:
- 7-9 (50 % of the maximal activity at pH 7.0 and pH 9.0, 20% at pH 6.0 and pH 9.5); Saccharomyces cerevisiae [Wei 2015]

Temperature optimum:
- 28 °C (assay at); Mus musculus [Amengual 2013]
- 37 °C; Homo sapiens [Kim 2011]
- 37 °C (assay at); Gallus gallus, Homo sapiens, Mus musculus [Dela Sena 2016, Li 2014]
- 45 °C; Saccharomyces cerevisiae [Wei 2015]

Temperature range:
- 25-65 °C (activity range, profile overview); Saccharomyces cerevisiae [Wei 2015]

Thermal stability:
- 35 °C (half-life 326 min); Homo sapiens [Kim 2011]
- 40 °C (half-life 247 min); Homo sapiens [Kim 2011]
- 45 °C (half-life 191 min); Homo sapiens [Kim 2011]
- 50 °C (half-life 84 min); Homo sapiens [Kim 2011]
- 55 °C (half-life 22 min); Homo sapiens [Kim 2011]

Organic solvents:
- 2-butanone (inhibits 66% at 50 v/v); Saccharomyces cerevisiae [Wei 2015]
- Acetone (inhibits 20% at 50 v/v); Saccharomyces cerevisiae [Wei 2015]
- benzene (inhibits 28% at 50 v/v); Saccharomyces cerevisiae [Wei 2015]
- chloroform (inhibits 57% at 50 v/v); Saccharomyces cerevisiae [Wei 2015]
- dichloromethane (inhibits 49% at 50 v/v); Saccharomyces cerevisiae [Wei 2015]
- dimethylformamide (inhibits 24% at 50 v/v); Saccharomyces cerevisiae [Wei 2015]
- DMSO (inhibits 17% at 50 v/v); Saccharomyces cerevisiae [Wei 2015]
- Methanol (addition of methanol to in vitro assays has a stimulatory effect on activity at concentrations up to 25%); Arabidopsis thaliana [Schwartz 2004]
- toluene (inhibits 28% at 50 v/v); Saccharomyces cerevisiae [Wei 2015]

Cloning:
- expressed in Escherichia coli; Mus musculus [Amengual 2013]
- expressed in Saccharomyces cerevisiae strain FY1079-03D-211; Vitis vinifera [Meng 2019]
- expression in Escherichia coli; Homo sapiens [Kim 2011]
- gene BCDO2, quantitative PCR enzyme expression analysis; Gallus gallus [Jlali 2014]
- gene bco2, recombinant expression in Escherichia coli; Homo sapiens, Mus musculus [Li 2014]
- gene BCO2, sequence comparisons, recombinant expression of His-tagged enzyme in Escherichia coli strain BL21-Gold (DE3); Gallus gallus [Dela Sena 2016]
- gene BCO2, sequence comparisons, recombinant expression of His-tagged, catalytically inactive enzyme BCO2 in Escherichia coli strain BL21-Gold (DE3), mostly in inclusion bodies; Homo sapiens [Dela Sena 2016]

Purification:
- a small amount of recombinant, catalytically inactive His-tagged enzyme from Escherichia coli strain BL21-Gold (DE3) by cobalt affinity chromatography; Homo sapiens [Dela Sena 2016]
- native enzyme 9.5fold to homogeneity by ammonium sulfate fractionation and gel filtration; Saccharomyces cerevisiae [Wei 2015]
- recombinant His-tagged enzyme from Escherichia coli strain BL21-Gold (DE3) by cobalt affinity chromatography; Gallus gallus [Dela Sena 2016]

Application:
- agriculture (a nonsense mutation c.196C>T in the beta-carotene oxygenase 2 gene is found to strongly associate with the yellow fat phenotype in sheep. The existence of individuals lacking this mutation, but still demonstrating yellow fat, suggests that additional mutations may cause a similar phenotype in this population. Animals homozygous for the mutation are not reported to suffer from any negative health or development traits, pointing towards a minor role of BCO2 in vitamin A formation); Ovis aries [Vage 2010]
- synthesis (enzyme ScBCO2 potentially can be used for the enzymatic biotransformation of beta-carotene to beta-apo-10'-carotenal in biotechnological applications); Saccharomyces cerevisiae [Wei 2015]
- synthesis (production of beta-apo-10'-carotenal by recombinant enzyme. The optimum pH, temperature, detergent type, and the optimum concentrations of detergent, substrate, and enzyme for beta-apo-10'-carotenal production are 8.0, 37°C, Tween 40, 2.4%, 300 mg beta-carotene/l, and 0.25 U/ml, respectively, giving 43 mg beta-apo-10'-carotenal/l after 21 h with a conversion of 14%); Homo sapiens [Kim 2011]

Names used:
- BC-9',10'-oxygenase; Mus musculus [Amengual 2011b]
- Bcdo2; Mus musculus, Homo sapiens, Danio rerio, Gallus gallus [Amengual 2011a, Lobo 2012, Amengual 2011b, Jlali 2014]
- BCO2; Homo sapiens, Mus musculus, Rattus norvegicus, Gallus gallus [Kim 2011, Amengual 2011a, Amengual 2013, Kim 2015, Raghuvanshi 2015, Dela Sena 2016, Guo 2017, Gong 2016, Li 2014, Wu 2017]
- beta,beta-carotene 9',10'-dioxygenase 2; Gallus gallus [Jlali 2014]
- beta,beta-carotene 9',10'-oxygenase; Mus musculus [Amengual 2011a]
- beta,beta-carotene-9',10'-dioxygenase; Homo sapiens, Mus musculus [Li 2014]
- beta,beta-carotene-9',10'-dioxygenase 2; Mus musculus [Wu 2017]
- beta,beta-carotene-9,10-oxygenase 2; Mus musculus [Guo 2017]
- beta-carotene 9',10' oxygenase; Homo sapiens [Gong 2016]
- beta-carotene 9',10'-oxygenase; Gallus gallus, Homo sapiens [Dela Sena 2016]
- beta-carotene-9',10'-oxygenase; Mus musculus [Amengual 2013, Kim 2015]
- beta-carotene-9,10'-oxygenase; Saccharomyces cerevisiae [Wei 2015]
- CCD1; Vitis vinifera [Meng 2019]
- CCD4b; Vitis vinifera [Meng 2019]
- CCD7; Arabidopsis thaliana, Actinidia chinensis [Schwartz 2004, Ledger 2010]
- LjCCD7; Lotus japonicus [Liu 2013]
- ScBCO2; Saccharomyces cerevisiae [Wei 2015]
- xanthophyll cleavage enzyme; Homo sapiens, Mus musculus [Li 2014]

References:
[Vage 2010] Vage, D.I.; Boman, I.A. A nonsense mutation in the beta-carotene oxygenase 2 (BCO2) gene is tightly associated with accumulation of carotenoids in adipose tissue in sheep (Ovis aries) (2010), BMC Genet., 11, 10.
[Kim 2011] Kim, Y.; Yeom, S.; Oh, D. Production of beta-apo-10'-carotenal from beta-carotene by human beta-carotene-9',10'-oxygenase expressed in E. coli (2011), Biotechnol. Lett., 33, 1195-1200.
[Amengual 2011a] Amengual, J.; Lobo, G.; Golczak, M.; Li, H.; Klimova, T.; Hoppel, C.; Wyss, A.; Palczewski, K.; Von Lintig, J. A mitochondrial enzyme degrades Carotenoids and protects against oxidative stress (2011), FASEB J., 25, 948-959.
[Schwartz 2004] Schwartz, S.H.; Qin, X.; Loewen, M.C. The biochemical characterization of two carotenoid cleavage enzymes from Arabidopsis indicates that a carotenoid-derived compound inhibits lateral branching (2004), J. Biol. Chem., 279, 46940-46945.
[Ledger 2010] Ledger, S.E.; Janssen, B.J.; Karunairetnam, S.; Wang, T.; Snowden, K.C. Modified CAROTENOID CLEAVAGE DIOXYGENASE8 expression correlates with altered branching in kiwifruit (Actinidia chinensis) (2010), New Phytol., 188, 803-813.
[Lobo 2012] Lobo, G.P.; Isken, A.; Hoff, S.; Babino, D.; von Lintig, J. BCDO2 acts as a carotenoid scavenger and gatekeeper for the mitochondrial apoptotic pathway (2012), Development, 139, 2966-2977.
[Amengual 2013] Amengual, J.; Widjaja-Adhi, M.A.; Rodriguez-Santiago, S.; Hessel, S.; Golczak, M.; Palczewski, K.; von Lintig, J. Two carotenoid-oxygenases contribute to mammalian pro-vitamin A metabolism (2013), J. Biol. Chem., 288, 34081-34096.
[Liu 2013] Liu, J.; Novero, M.; Charnikhova, T.; Ferrandino, A.; Schubert, A.; Ruyter-Spira, C.; Bonfante, P.; Lovisolo, C.; Bouwmeester, H.J.; Cardinale, F. Carotenoid cleavage dioxygenase 7 modulates plant growth, reproduction, senescence, and determinate nodulation in the model legume Lotus japonicus (2013), J. Exp. Bot., 64, 1967-1981.
[Amengual 2011b] Amengual, J.; Gouranton, E.; van Helden, Y.G.; Hessel, S.; Ribot, J.; Kramer, E.; Kiec-Wilk, B.; Razny, U.; Lietz, G.; Wyss, A.; Dembinska-Kiec, A.; Palou, A.; Keijer, J.; Landrier, J.F.; Bonet, M.L.; von Lintig, J. Beta-carotene reduces body adiposity of mice via BCMO1 (2011), PLoS ONE, 6, e20644.
[Kim 2015] Kim, Y.K.; Zuccaro, M.V.; Costabile, B.K.; Rodas, R.; Quadro, L. Tissue- and sex-specific effects of beta-carotene 15,15' oxygenase (BCO1) on retinoid and lipid metabolism in adult and developing mice (2015), Arch. Biochem. Biophys., 572, 11-18 .
[Raghuvanshi 2015] Raghuvanshi, S.; Reed, V.; Blaner, W.S.; Harrison, E.H. Cellular localization of ?-carotene 15,15 oxygenase-1 (BCO1) and beta-carotene 9,10 oxygenase-2 (BCO2) in rat liver and intestine (2015), Arch. Biochem. Biophys., 572, 19-27 .
[Wei 2015] Wei, T.; Jia, B.; Huang, S.; Yang, K.; Jia, C.; Mao, D. Purification and characterization of a novel beta-carotene-9',10'-oxygenase from Saccharomyces cerevisiae ULI3 (2015), Biotechnol. Lett., 37, 1993-1998 .
[Jlali 2014] Jlali, M.; Graulet, B.; Chauveau-Duriot, B.; Godet, E.; Praud, C.; Nunes, C.S.; Le Bihan-Duval, E.; Berri, C.; Duclos, M.J. Nutrigenetics of carotenoid metabolism in the chicken a polymorphism at the beta,beta-carotene 15,15'-mono-oxygenase 1 (BCMO1) locus affects the response to dietary beta-carotene (2014), Br. J. Nutr., 111, 2079-2088 .
[Dela Sena 2016] Dela Sena, C.; Sun, J.; Narayanasamy, S.; Riedl, K.M.; Yuan, Y.; Curley, R.W.; Schwartz, S.J.; Harrison, E.H. Substrate specificity of purified recombinant chicken beta-carotene 9',10'-oxygenase (BCO2) (2016), J. Biol. Chem., 291, 14609-14619 .
[Guo 2017] Guo, X.; Wu, L.; Lyu, Y.; Chowanadisai, W.; Clarke, S.L.; Lucas, E.A.; Smith, B.J.; He, H.; Wang, W.; Medeiros, D.M.; Lin, D. Ablation of beta,beta-carotene-9,10-oxygenase 2 remodels the hypothalamic metabolome leading to metabolic disorders in mice (2017), J. Nutr. Biochem., 46, 74-82 .
[Gong 2016] Gong, X.; Marisiddaiah, R.; Zaripheh, S.; Wiener, D.; Rubin, L.P. Mitochondrial beta-carotene 9',10' oxygenase modulates prostate cancer growth via NF-kappaB inhibition a lycopene-independent function (2016), Mol. Cancer Res., 14, 966-975 .
[Li 2014] Li, B.; Vachali, P.P.; Gorusupudi, A.; Shen, Z.; Sharifzadeh, H.; Besch, B.M.; Nelson, K.; Horvath, M.M.; Frederick, J.M.; Baehr, W.; Bernstein, P.S. Inactivity of human beta,beta-carotene-9',10'-dioxygenase (BCO2) underlies retinal accumulation of the human macular carotenoid pigment (2014), Proc. Natl. Acad. Sci. USA, 111, 10173-10178 .
[Meng 2019] Meng, N.; Yan, G.L.; Zhang, D.; Li, X.Y.; Duan, C.Q.; Pan, Q.H. Characterization of two Vitis vinifera carotenoid cleavage dioxygenases by heterologous expression in Saccharomyces cerevisiae (2019), Mol. Biol. Rep., 46, 6311-6323 .
[Wu 2017] Wu, L.; Guo, X.; Hartson, S.D.; Davis, M.A.; He, H.; Medeiros, D.M.; Wang, W.; Clarke, S.L.; Lucas, E.A.; Smith, B.J.; von Lintig, J.; Lin, D. Lack of beta, beta-carotene-9',10'-oxygenase 2 leads to hepatic mitochondrial dysfunction and cellular oxidative stress in mice (2017), Mol. Nutr. Food Res., 61, 10 .